Causal activity model. Organism: Mus musculus, Homo sapiens.

1. activity of Akap11 [PMID 21502359]
   is causally upstream of or within step 2 (protein localization to endosome) [PMID 21502359]
2. protein localization to endosome
   occurs in: multivesicular body [PMID 21502359]
3. activity of Akap11 [PMID 21502359]
   is causally upstream of or within step 4 (protein localization to endosome) [PMID 21502359]
4. protein localization to endosome
   occurs in: multivesicular body [PMID 21502359]
5. protein binding, enabled by Prkar1a [PMID 21502359]
   input: Akap11 [PMID 21502359]
6. protein kinase A regulatory subunit binding, enabled by Akap9 [PMID 21502359]
7. protein kinase A regulatory subunit binding, enabled by AKAP9 [PMID 21502359]
8. protein kinase A regulatory subunit binding, enabled by AKAP5 [PMID 21502359]
9. protein kinase A regulatory subunit binding, enabled by Akap5 [PMID 21502359]
10. protein kinase A regulatory subunit binding, enabled by Akap11 [PMID 21502359]
11. cAMP-dependent protein kinase regulator activity, enabled by Prkar1a [PMID 21502359]
Other statements:
- Abcd3 (located in peroxisome) [PMID 21502359]
- Aifm1 (located in mitochondrion) [PMID 21502359]
- Eea1 (located in early endosome) [PMID 21502359]
- Map1lc3a (located in autophagosome) [PMID 21502359]
- PRKAR1A (located in cytoplasm) [PMID 21502359]
- PRKAR1B (located in cytoplasm) [PMID 21502359]
- PRKAR2A (located in cytoplasm) [PMID 21502359]
- PRKAR2B (located in cytoplasm) [PMID 21502359]
- Prkar1a (located in multivesicular body) [PMID 21502359]
- Prkar1b (located in multivesicular body) [PMID 21502359]
- Prkar1b (part of cAMP-dependent protein kinase complex (located in cytoplasm)) [PMID 21502359]
- Prkar2a (part of cAMP-dependent protein kinase complex (located in cytoplasm)) [PMID 21502359]
- Prkar2b (part of cAMP-dependent protein kinase complex (located in cytoplasm)) [PMID 21502359]
- cAMP-dependent protein kinase complex (made of Prkar1a; located in cytoplasm) [PMID 21502359]

Gene products: AKAP5, AKAP9, Abcd3, Aifm1, Akap11, Akap5, Akap9, Eea1, Map1lc3a, PRKAR1A, PRKAR1B, PRKAR2A, PRKAR2B, Prkar1a, Prkar1b, Prkar2a, Prkar2b

Model: PMID:21502359_LN_enabled by Akap9 Mmus